OLIG1 (oligodendrocyte transcription factor 1)
Homo sapiens, CollecTRI2

Regulator class: DNA-binding transcription factor
Content: signed links from curated resources and from text mining of abstracts (ExTRI2); counts in brackets are statements of an increase or a decrease

Activated targets (13):
- ADCY3 (adenylate cyclase 3): ExTRI2; PMID 31758234
- GNAL (G protein subunit alpha L): ExTRI2; PMID 31758234
- HSPA1B (heat shock protein family A (Hsp70) member 1B): ExTRI2; PMID 15497504
- KCNJ10 (potassium inwardly rectifying channel subfamily J member 10): ExTRI2; PMID 37116573
- MAG (myelin associated glycoprotein): ExTRI2; PMID 15703389, 20927333
- MBP (myelin basic protein): ExTRI2, GEREDB (4 up, 1 down); PMID 18160645, 15703389, 22639060, 23583582, 20927333
- MOG (myelin oligodendrocyte glycoprotein): ExTRI2; PMID 20927333
- OMP (olfactory marker protein): ExTRI2; PMID 31758234
- OR2C1 (olfactory receptor family 2 subfamily C member 1): ExTRI2; PMID 31758234
- PDGFB (platelet derived growth factor subunit B): ExTRI2; PMID 18923419
- PLP1 (proteolipid protein 1): ExTRI2, GEREDB; PMID 15703389, 23583582
- SERPINE1 (serpin family E member 1): ExTRI2, TFactS, GEREDB (2 up, 0 down); PMID 20100814, 18923419
- SMAD7 (SMAD family member 7): TFactS

Repressed targets (3):
- GFAP (glial fibrillary acidic protein): ExTRI2, GEREDB (0 up, 2 down); PMID 15703389
- GPR17 (G protein-coupled receptor 17): ExTRI2; PMID 19838178, 33660902
- OLIG2 (oligodendrocyte transcription factor 2): ExTRI2 (1 up, 2 down); PMID 25762682, 24423059, 20927333

Targets with no sign in the literature, given a positive sign by the database's default rules (4):
- EGFR (epidermal growth factor receptor): ExTRI2; PMID 36525723
- GPR34 (G protein-coupled receptor 34): ExTRI2; PMID 19838178
- NOTCH1 (notch receptor 1): ExTRI2; PMID 36525723
- SLTM (SAFB like transcription modulator): ExTRI2; PMID 36525723
